Adenylate kinases
Organism: Homo sapiens
Source: HGNC, mainclass

Members (9):
1. AK1, AK2, AK3, AK4, AK5, AK6, AK7, AK8, AK9